Candidate Homo sapiens genes, from OCR of the figure and alias matching: PDHA2, PDHX, DLAT, PDHB, LDHA, LDHC, PDHA1, DLD, LDHB

Caption: The critical role of thiamine in carbohydrate metabolism and its connection with GSH (reduced glutathione) generation. Thiamine, through TPP, is an indispensable cofactor for PDH without which the entry into the Krebs cycle is blocked that leads to lactate accumulation. TPP is also an essential cofactor of the enzymes: α-KDH for conversion of (α-ketoglutarate to succinyl CoA in the Krebs cycle, and Transketolase in the pentose phosphate pathway for regeneration of GSH from oxidized glutathione (GSSG) and energy production. LDH, lactate dehydrogenase. TPP, thiamine pyrophosphate; PDH, pyruvate dehydrogenase; α-KDH, α-ketoglutarate dehydrogenase.
Paper: Do not forget to give thiamine to your septic shock patient!. Jihad Mallat, et al. J Thorac Dis. 2016 Jun;8(6):1062-1066. PMC4885988, F1
Pathway figure: The critical role of thiamine in carbohydrate metabolism and its connection with GSH (reduced glutathione) generation
